Reduction, Plasma 17beta-estradiol concentrations leads to Reduction, Plasma vitellogenin concentrations
Key event relationship 1386, AOP-Wiki
Upstream event: Reduction, Plasma 17beta-estradiol concentrations
Downstream event: Reduction, Plasma vitellogenin concentrations

Taxa (evidence): fathead minnow (high), Fundulus heteroclitus (high)
Life stages: Adult, reproductively mature (high)
Sex: Female (high)

Part of:
- Androgen receptor agonism leading to reproductive dysfunction (in repeat-spawning fish) (AOP 23)
- Aromatase inhibition leading to reproductive dysfunction (AOP 25)
- Inhibition of thyroid peroxidase leading to impaired fertility in fish (AOP 271)
- Inhibition of 5α-reductase leading to decreased population growth rate via impaired fecundity in female fish (AOP 289)
- Embryonic Activation of the AHR leading to Reproductive failure, via epigenetic down-regulation of GnRHR (AOP 310)
- Androgen receptor agonism leading to reproduction dysfunction （in zebrafish） (AOP 496)
- Aromatase inhibition leads to reproductive toxicity (including growth and developmental toxicity) in adult female zebrafish (AOP 549)

Description:
There is not a direct structural/functional relationship between reduced concentrations of 17ß-estradiol in plasma and reduced plasma VTG concentrations. The relationship is thought to be mediated through additional events of hepatic estrogen receptor activation, vitellogenin protein synthesis in the liver, and subsequent secretion of vitellogenin into the plasma.

Weight of evidence:
Updated 2017-03-17

Biological plausibility:
The mechanisms through which 17ß-estradiol stimulates the transcription and translation of hepatic vitellogenin are well understood.
- In fish, see: Tyler et al. 1996; Tyler and Sumpter 1996; Arukwe and Goksøyr 2003; Teo et al. 1998
- In frogs: Chang et al. 1992; Wangh and Knowland 1975
- In reptiles: Ho et al. 1980
- Ho (1987)
- In birds: Deeley et al. 1975;
17ß-estradiol is not synthesized in significant amounts in the liver. Its synthesis originates in other tissues, principally the gonads. It is then transported to the liver and other tissues via circulation (Norris 2007; Payne and Hales 2004; Miller 1988; Nagahama et al. 1993).

Empirical evidence:
- Under conditions of continuous flow through exposure to 17ß-trenbolone (a non-aromatizable androgen receptor agonist), plasma E2 concentrations were reduced in female fathead minnows after 2, 4, or 8 d of exposure to concentrations of 0.05 ug/L or greater. Plasma VTG concentrations were significantly reduced only after 4 or 8 d of exposure, and at 4 d, only at a concentration of 0.5 ug/L, not 0.05 ug/L (Ekman et al. 2011).
- In the same study by Ekman et al. (2011), once exposure ceased, plasma E2 concentrations returned to control levels within 48 h, while plasma VTG concentrations remained significantly depressed until d. 4, post-exposure.
- Ankley et al. (2003) detected reductions in both plasma E2 and plasma VTG in female fathead minnows following 21 d of continuous exposure to 17ß-trenbolone. At 21 d, plasma E2 concentrations were impacted at concentrations of 0.5 ug/L or greater, while plasma VTG was significantly reduced at 0.05 ug/L or greater.
- Villeneuve et al. (2016) observed significant reductions in both plasma E2 and plasma VTG in female fathead minnows exposed to 0.5 ug/L 17ß-trenbolone for 14 d.
- Jensen et al. (2006) observed significant reductions in both plasma E2 and plasma VTG following exposure to 0.03 ug/L 17alpha-trenbolone for 21 d.
- Following 21 d of continuous exposure to spironolactone, plasma E2 and plasma VTG were both significantly reduced in female fathead minnows. The lowest effect concentration for plasma E2 was 0.5 ug/L, while that for plasma VTG was 5 ug/L (LaLone et al. 2013).
- In female Fundulus heteroclitus exposed to 5alpha-dihydrotestosterone for 14 d, plasma E2 was significantly reduced following exposure to 10 ug/L, while plasma VTG was reduced at 100 ug/L (Rutherford et al. 2015).
- In two experiments in which female Fundulus heteroclitus were exposed to 17alpha-methyltestosterone, both plasma E2 and plasma VTG were significantly reduced. In both cases, plasma E2 was impacted at lower concentrations (0.25 ug/L in a 7 d study; 0.01 ug/L in a 14 d study) than plasma VTG (1 ug/L in the 7 d study; 0.1 ug/L in the 14 d study; Sharpe et al. 2004).
- In two experiments where plasma E2 and plasma VTG were measured in female fathead minnows (Pimephales promelas) in a time-course following continuous exposure the aromatase inhibitor fadrozole, both plasma VTG and plasma E2 were depressed (Villeneuve et. al. 2009; 2013). In both cases, following cessation of exposure, plasma E2 concentrations recovered to control levels before plasma VTG concentrations recovered (Villeneuve et al. 2009; 2013).
- Shroeder et al. (in preparation) reported effects on plasma E2 concentrations within 4 h of initiating exposure to 5 or 50 ug/L fadrozole. Plasma VTG concentrations did not decline until 24 h or later (Schroeder et al. 2009; Villeneuve et al. 2009; 2013).
- In female fathead minnows exposed to 300 ug/L prochloraz, plasma E2 concentrations were significantly reduced after 12 h of exposure, while plasma VTG concentrations were not significantly reduced until 24 h of exposure (Skolness et al. 2011).
- Ankley et al. (2009) reported significant reductions in plasma E2 in female fathead minnows following 24 h of exposure to 30 ug/L prochloraz. In the same study, plasma VTG concentrations did not significantly decline until 48 h of exposure, and then only at 300 ug/L prochloraz.
- In a 21 d exposure to prochloraz, plasma E2 was significantly reduced in females exposed to 300 ug prochloraz/L, while plasma VTG was significantly reduced in females exposed to 100 ug/L (Ankley et al. 2005).

Uncertainties and inconsistencies:
- In several studies, significant decreases in plasma vitellogenin are detected at lower concentrations than those that result in significant decreases in plasma E2. However, detection of differences in plasma VTG is ofen enhanced by the greater dynamic range in the concentrations of the protein that occur in plasma, compared to the dynamic range of steroid hormone concentrations.

Quantitative understanding:
- A computational model developed by Cheng et al. (2016) is capable of simulating altered plasma VTG concentrations associated with changes in plasma E2 concentrations in female fathead minnows. This model has been used to generate a quantitative response-response relationship that can predict steady state plasma VTG concentrations for a given steady state plasma E2 concentration (Conolly et al. 2017).
- The model and response-response relationship were developed based on data from exposures to the model aromatase inhibitor fadrozole. The validity of the model-based predictions/relationships for other stressors and species has not yet been established.
- Li et al. (2011) also developed a physiologically-based computational model of the adult female fathead minnow (Pimephales promelas) hypothalamic-pituitary-gonadal axis. Conceptually, this model could also be applied to derive a quantitative response-response relationship between plasma E2 and plasma VTG concentrations. The Li et al. model was calibrated based on data from exposures to 17alpha-ethynylestradiol and 17ß-trenbolone. Neither its validity for other stressors or speices, nor its agreement with the Cheng et al. (2016) model have been examined in detail.

Response-response relationship:
Under long term, steady state exposure conditions, the following equation can be used to estimate the µM concentration of plasma vitellogenin (downstream event) from the µM concentration of plasma 17ß-estradiol.
y=0.2855e^(365.55x)

Taxonomic applicability:
This key event relationship likely applies to oviparous vertebrates only.
- Key enzymes needed to synthesize 17β-estradiol first appear in the common ancestor of amphioxus and vertebrates (Baker 2011).
- Vitellogenesis is common to a range of egg-laying vertebrates and invertebrates. However, in the case of invertebrates, vitellogenins are transported via hemolymph rather than plasma and vitellogenesis is regulated by invertebrate hormones, not estradiol.

References:
- Ankley GT, Jensen KM, Makynen EA, Kahl MD, Korte JJ, Hornung MW, Henry TR, Denny JS, Leino RL, Wilson VS, Cardon MC, Hartig PC, Gray LE. Effects of the androgenic growth promoter 17-beta-trenbolone on fecundity and reproductive endocrinology of the fathead minnow. Environ Toxicol Chem. 2003 Jun;22(6):1350-60.
- Arukwe A, Goksøyr A. 2003. Eggshell and egg yolk proteins in fish: hepatic proteins for the next generation: oogenetic, population, and evolutionary implications of endocrine disruption. Comparative Hepatology 2(4): 1-21.
- Baker ME. 2011. Origin and diversification of steroids: co-evolution of enzymes and nuclear receptors. Molecular and cellular endocrinology 334(1-2): 14-20.
- Chang TC, Nardulli AM, Lew D, and Shapiro, DJ. 1992. The role of estrogen response elements in expression of the Xenopus laevis vitellogenin B1 gene. Molecular Endocrinology 6:3, 346-354\
- Chang TC, Nardulli AM, Lew D, Shapiro DJ. The role of estrogen response elements in expression of the Xenopus laevis vitellogenin B1 gene. Mol Endocrinol. 1992 Mar;6(3):346-54.
- Cheng WY, Zhang Q, Schroeder A, Villeneuve DL, Ankley GT, Conolly R. Computational Modeling of Plasma Vitellogenin Alterations in Response to Aromatase Inhibition in Fathead Minnows. Toxicol Sci. 2016 Nov;154(1):78-89.
- Deeley RG, Mullinix DP, Wetekam W, Kronenberg HM, Meyers M, Eldridge JD, Goldberger RF. Vitellogenin synthesis in the avian liver. Vitellogenin is the precursor of the egg yolk phosphoproteins. J Biol Chem. 1975 Dec 10;250(23):9060-6.
- Ekman DR, Villeneuve DL, Teng Q, Ralston-Hooper KJ, Martinović-Weigelt D, Kahl MD, Jensen KM, Durhan EJ, Makynen EA, Ankley GT, Collette TW. Use of gene expression, biochemical and metabolite profiles to enhance exposure and effects assessment of the model androgen 17β-trenbolone in fish. Environ Toxicol Chem. 2011 Feb;30(2):319-29. doi: 10.1002/etc.406.
- Ho DM, L'Italien J, Callard IP. 1980. Studies on reptilian yolk:Chrysemys. Comp. Biochem. Physiol. 65B: 139-144.
- Ho SM. Endocrinology of vitellogenesis. In Norris DO, Jones RE Eds, Hormones and reproduction in fishes, amphibians, and reptiles, Plenum, New York, (1987), pp. 146-169.
- Jensen KM, Makynen EA, Kahl MD, Ankley GT. Effects of the feedlot contaminant 17alpha-trenbolone on reproductive endocrinology of the fathead minnow. Environ Sci Technol. 2006 May 1;40(9):3112-7.
- LaLone CA, Villeneuve DL, Cavallin JE, Kahl MD, Durhan EJ, Makynen EA, Jensen KM, Stevens KE, Severson MN, Blanksma CA, Flynn KM, Hartig PC, Woodard JS, Berninger JP, Norberg-King TJ, Johnson RD, Ankley GT. Cross-species sensitivity to a novel androgen receptor agonist of potential environmental concern, spironolactone. Environ Toxicol Chem. 2013 Nov;32(11):2528-41. doi: 10.1002/etc.2330.
- Li Z, Kroll KJ, Jensen KM, Villeneuve DL, Ankley GT, Brian JV, Sepúlveda MS, Orlando EF, Lazorchak JM, Kostich M, Armstrong B, Denslow ND, Watanabe KH. A computational model of the hypothalamic: pituitary: gonadal axis in female fathead minnows (Pimephales promelas) exposed to 17α-ethynylestradiol and 17β-trenbolone. BMC Syst Biol. 2011 May 5;5:63. doi: 10.1186/1752-0509-5-63.
- Miller WL. 1988. Molecular biology of steroid hormone synthesis. Endocrine reviews 9(3): 295-318.
- Nagahama Y, Yoshikumi M, Yamashita M, Sakai N, Tanaka M. 1993. Molecular endocrinology of oocyte growth and maturation in fish. Fish Physiology and Biochemistry 11: 3-14.
- Norris DO. 2007. Vertebrate Endocrinology. Fourth ed. New York: Academic Press.
- Payne AH, Hales DB. 2004. Overview of steroidogenic enzymes in the pathway from cholesterol to active steroid hormones. Endocrine reviews 25(6): 947-970.
- Rutherford R, Lister A, Hewitt LM, MacLatchy D. Effects of model aromatizable (17α-methyltestosterone) and non-aromatizable (5α-dihydrotestosterone) androgens on the adult mummichog (Fundulus heteroclitus) in a short-term reproductive endocrine bioassay. Comp Biochem Physiol C Toxicol Pharmacol. 2015 Apr;170:8-18. doi: 10.1016/j.cbpc.2015.01.004.
- Sharpe RL, MacLatchy DL, Courtenay SC, Van Der Kraak GJ. Effects of a model androgen (methyl testosterone) and a model anti-androgen (cyproterone acetate) on reproductive endocrine endpoints in a short-term adult mummichog (Fundulus heteroclitus) bioassay. Aquat Toxicol. 2004 Apr 28;67(3):203-15.
- Teo BY, Tan NS, Lim EH, Lam TJ, Ding JL. A novel piscine vitellogenin gene: structural and functional analyses of estrogen-inducible promoter. Mol Cell
- Tyler C, Sumpter J. 1996. Oocyte growth and development in teleosts. Reviews in Fish Biology and Fisheries 6: 287-318.
- Tyler C, van der Eerden B, Jobling S, Panter G, Sumpter J. 1996. Measurement of vitellogenin, a biomarker for exposure to oestrogenic chemicals, in a wide variety of cyprinid fish. Journal of Comparative Physiology and Biology 166: 418-426.
- Villeneuve DL, Jensen KM, Cavallin JE, Durhan EJ, Garcia-Reyero N, Kahl MD, Leino RL, Makynen EA, Wehmas LC, Perkins EJ, Ankley GT. Effects of the antimicrobial contaminant triclocarban, and co-exposure with the androgen 17β-trenbolone, on reproductive function and ovarian transcriptome of the fathead minnow (Pimephales promelas). Environ Toxicol Chem. 2017 Jan;36(1):231-242. doi: 10.1002/etc.3531.
- Wangh LJ, Knowland J. 1975. Synthesis of vitellogenin in cultures of male and female frog liver regulated by estradiol treatment in vitro. Proc. Nat. Acad. Sci. 72: 3172-3175.